phosphatidylinositol biosynthesis I (bacteria) (MetaCyc pathway)

4 reactions in ModelSEED biochemistry, ordered through shared intermediates.

1. D-glucose-6-phosphate => Inositol 3-phosphate
  1D-myo-inositol-3-phosphate lyase (isomerizing), rxn05072; EC 5.5.1.4
2. Inositol 3-phosphate + CDPDIACYLGLYCEROL <=> CMP + H+ + CPD-177
  phosphatidylinositol phosphate synthase, rxn22011
3. H2O + CPD-177 <=> Phosphate + L-1-phosphatidyl-inositols
  inositol-polyphosphate 3-phosphatase, rxn20577; EC 3.1.3.64
4. alpha-D-Glucose 6-phosphate => Inositol 3-phosphate
  1D-myo-inositol-3-phosphate lyase (isomerizing), rxn15668; EC 5.5.1.4

Classes: Phosphatidylinositol Biosynthesis; Phospholipid Biosynthesis; Fatty Acid and Lipid Biosynthesis